cholesterol biosynthesis III (via desmosterol)
Source: HumanCyc, through Pathway Commons. Organism: Homo sapiens.
The pairs below are inferred automatically from reactions and complexes. Any citations are for those, not for the pair itself.

Binary relations derived from the pathway's reactions:
Each of alpha-D-galactosyl-(1->3)-[alpha-L-fucosyl-(1->2)]-beta-D-galactosyl-(1->4)-N-acetyl-beta-D-glucosaminyl-(1->3)-beta-D-galactosyl-(1->4)-beta-D-glucosyl-(1<->1')-ceramide(d18:0), Emopamil, tamoxifen affects EBP [PMID 9894009, 10391219, 12133002].
Each of selenite(2-), tellurite affects SQLE [PMID 10666321].
fenpropimorph affects LBR [PMID 9630650, 12618959].
2,6-dimethyl-4-tridecylmorpholine affects EBP [PMID 9894009, 10391219, 12133002]; LBR [PMID 9630650, 12618959].
zaragozic acid C affects FDFT1 [PMID 7864626].
DHCR7 catalyses a step that precedes the step catalysed by DHCR24 [PMID 6833883, 9291139, 9465114, 10329655, 11519011, 11969204 and 5 more].
EBP catalyses a step that precedes the step catalysed by DHCR24 [PMID 3037232, 9894009, 10391219, 11519011, 12133002, 17984220 and 2 more]; KCNH7 [PMID 9291139, 9894009, 10391219, 10786622, 11969204, 12133002 and 1 more]; SC5D [PMID 2422166, 3997841, 9291139, 9894009, 10344195, 10391218 and 8 more].
FDFT1 catalyses a step that precedes the step catalysed by SQLE [PMID 7864626, 10666321, 10896663].
HSD17B7 catalyses a step that precedes the step catalysed by EBP [PMID 2422166, 9894009, 10391218, 10391219, 11969204, 12133002 and 1 more].
KCNH7 catalyses a step that precedes the step catalysed by DHCR7 [PMID 9291139, 9465114, 9634533, 9653161, 9683613, 10786622 and 2 more].
LSS catalyses a step that precedes the step catalysed by DHCR24 [PMID 1577721, 3356951, 3746668, 5918048, 8593458, 14404284 and 3 more].
NSDHL catalyses a step that precedes the step catalysed by HSD17B7 [PMID 4401584, 10710235, 11969204, 12829805, 14506130].
SC5D catalyses a step that precedes the step catalysed by DHCR7 [PMID 3997841, 9291139, 9465114, 9634533, 9653161, 9683613 and 9 more].
SQLE catalyses a step that precedes the step catalysed by LSS [PMID 5918048, 8593458, 10666321, 14766201].
3-dehydro-4alpha-methylzymosterol is consumed under control of HSD17B7 [PMID 12829805].
Each of 4alpha-carboxyzymosterol(1-), 4beta-methylzymosterol-4alpha-carboxylate is consumed under control of NSDHL [PMID 10710235].
squalene is consumed under control of SQLE [PMID 10666321].
(S)-2,3-epoxysqualene is consumed under control of LSS [PMID 5918048, 8593458, 14766201, 17925399, 17925400, 18830876 and 1 more].
5alpha-cholesta-7,24-dien-3beta-ol is consumed under control of KCNH7 [PMID 9291139, 11969204]; SC5D [PMID 3997841, 9291139, 10344195, 11969204, 12189593, 12812989].
2-trans,6-trans-farnesyl diphosphate(3-) is consumed under control of FDFT1 [PMID 1318747, 7864626, 10896663].
desmosterol is consumed under control of DHCR24 [PMID 6833883, 11519011, 17015489, 17984220, 18216769, 19520779 and 2 more].
4,4-dimethyl-5alpha-cholesta-8,14,24-trien-3beta-ol is consumed under control of LBR [PMID 9630650, 9878250, 12618959, 16784888]; TM7SF2 [PMID 12618959, 16784888].
zymosterol is consumed under control of EBP [PMID 2422166, 9894009, 10391218, 10391219, 12133002].
7-dehydrodesmosterol is consumed under control of DHCR7 [PMID 9291139, 9465114, 10329655, 11111101, 11969204].
zymosterol intermediate 2 is consumed under control of HSD17B7 [PMID 11969204, 12829805].
presqualene diphosphate(3-) is consumed under control of FDFT1 [PMID 7864626].
3-dehydro-4alpha-methylzymosterol is used to produce 4alpha-methylzymosterol.
4alpha-carboxyzymosterol(1-) is used to produce zymosterol intermediate 2.
squalene is used to produce (S)-2,3-epoxysqualene [PMID 1964954, 10666321].
(S)-2,3-epoxysqualene is used to produce lanosterol [PMID 5918048, 8593458, 14766201, 17925399, 17925400, 18830876 and 1 more].
5alpha-cholesta-7,24-dien-3beta-ol is used to produce 7-dehydrodesmosterol [PMID 3997841, 10344195, 12189593, 12812989].
lanosterol is used to produce formate [PMID 2007571, 3771545, 7946524, 8619637, 10405341, 11969204 and 1 more]; 4,4-dimethyl-5alpha-cholesta-8,14,24-trien-3beta-ol [PMID 2007571, 3771545, 7946524, 8619637, 10405341, 11111101 and 2 more].
2-trans,6-trans-farnesyl diphosphate(3-) is used to produce presqualene diphosphate(3-) [PMID 1527001, 7864626, 8509416, 11108725, 17180682].
desmosterol is used to produce cholesterol [PMID 6833883, 11111101, 11519011, 17015489, 17984220, 18216769 and 2 more].
4,4-dimethyl-5alpha-cholesta-8,14,24-trien-3beta-ol is used to produce 14-demethyllanosterol [PMID 7946524, 9878250, 11969204, 12618959, 16784888].
zymosterol is used to produce 5alpha-cholesta-7,24-dien-3beta-ol [PMID 2422166, 10391218, 10391219].
14-demethyllanosterol is used to produce 4beta-methylzymosterol-4alpha-carboxylate.
4alpha-methylzymosterol is used to produce 4alpha-carboxyzymosterol(1-).
7-dehydrodesmosterol is used to produce desmosterol [PMID 9465114, 10329655, 11111101].
zymosterol intermediate 2 is used to produce zymosterol [PMID 11969204, 12829805].
presqualene diphosphate(3-) is used to produce squalene [PMID 1527001, 7864626, 8509416, 10449533].
4beta-methylzymosterol-4alpha-carboxylate is used to produce 3-dehydro-4alpha-methylzymosterol.
DHCR24 controls production of cholesterol [PMID 6833883, 11519011, 17015489, 17984220, 18216769, 19520779 and 2 more].
DHCR7 controls production of desmosterol [PMID 9291139, 9465114, 10329655, 11111101, 11969204].
EBP controls production of 5alpha-cholesta-7,24-dien-3beta-ol [PMID 2422166, 9894009, 10391218, 10391219, 12133002].
FDFT1 controls production of squalene [PMID 1318747, 7864626, 10896663]; presqualene diphosphate(3-) [PMID 7864626].
HSD17B7 controls production of zymosterol [PMID 11969204, 12829805]; 4alpha-methylzymosterol [PMID 12829805].
KCNH7 controls production of 7-dehydrodesmosterol [PMID 9291139, 11969204].
LBR controls production of 14-demethyllanosterol [PMID 9630650, 9878250, 12618959, 16784888].
LSS controls production of lanosterol [PMID 5918048, 8593458, 14766201, 17925399, 17925400, 18830876 and 1 more].
NSDHL controls production of 3-dehydro-4alpha-methylzymosterol [PMID 10710235]; zymosterol intermediate 2 [PMID 4401584, 10710235, 14506130].
SC5D controls production of 7-dehydrodesmosterol [PMID 3997841, 9291139, 10344195, 11969204, 12189593, 12812989].
SQLE controls production of (S)-2,3-epoxysqualene [PMID 10666321].
TM7SF2 controls production of 14-demethyllanosterol [PMID 12618959, 16784888].

Genes (12): DHCR24, DHCR7, EBP, FDFT1, HSD17B7, KCNH7, LBR, LSS, NSDHL, SC5D, SQLE, TM7SF2
Small molecules (26): (S)-2,3-epoxysqualene; 14-demethyllanosterol; 2,6-dimethyl-4-tridecylmorpholine; 2-trans,6-trans-farnesyl diphosphate(3-); 3-dehydro-4alpha-methylzymosterol; 4,4-dimethyl-5alpha-cholesta-8,14,24-trien-3beta-ol; 4alpha-carboxyzymosterol(1-); 4alpha-methylzymosterol; 4beta-methylzymosterol-4alpha-carboxylate; 5alpha-cholesta-7,24-dien-3beta-ol; 7-dehydrodesmosterol; Emopamil; alpha-D-galactosyl-(1->3)-[alpha-L-fucosyl-(1->2)]-beta-D-galactosyl-(1->4)-N-acetyl-beta-D-glucosaminyl-(1->3)-beta-D-galactosyl-(1->4)-beta-D-glucosyl-(1<->1')-ceramide(d18:0); cholesterol; desmosterol; fenpropimorph; formate; lanosterol; presqualene diphosphate(3-); selenite(2-); squalene; tamoxifen; tellurite; zaragozic acid C; zymosterol; zymosterol intermediate 2